MNXR156561: Lipopolysaccharide with a long O-antigenconsisting of 15 repeat unitsgroup O:60 export

Reaction: Extracellular lipopolysaccharide group O:60 with a long O antigen polysaccharide [side 1] = Extracellular lipopolysaccharide group O:60 with a long O antigen polysaccharide [side 2]
Mass and charge balanced. Transport between compartments.
Compounds:
- Extracellular lipopolysaccharide group O:60 with a long O antigen polysaccharide (MNXM1092181; biggM:LPS60__L)

The same reaction in each source database:
- BiGG EX_LPS60__L_e (Lipopolysaccharide with a long O-antigenconsisting of 15 repeat unitsgroup O:60 export): Extracellular lipopolysaccharide group O:60 with a long O antigen polysaccharide [model boundary] = Extracellular lipopolysaccharide group O:60 with a long O antigen polysaccharide [extracellular]
- BiGG LPS60TL (Lipopolysaccharide with long O-antigen consisting of 25 repeat units group O:60 lpt translocase via ATP binding cassette): Extracellular lipopolysaccharide group O:60 with a long O antigen polysaccharide [extracellular] = Extracellular lipopolysaccharide group O:60 with a long O antigen polysaccharide [periplasm]
